4-tert-butylcyclohexanol
Homo sapiens, Comparative Toxicogenomics Database, MeSH C557786

4-tert-butylcyclohexanol binds to protein:
- ESR1 (PMID 19913605)
